Organism: Nitratidesulfovibrio vulgaris (strain ATCC 29579 / DSM 644 / CCUG 34227 / NCIMB 8303 / VKM B-1760 / Hildenborough) (Desulfovibrio vulgaris)

Member: Siroheme decarboxylase alpha subunit, gene ahbA (DVU_0854), UniProt Q72DS5, EC 4.1.1.111
  siroheme + 2 H(+) = 12,18-didecarboxysiroheme + 2 CO2 [RHEA:19093] PMID:21969545, PMID:24865947
  Function: Involved in siroheme-dependent heme b biosynthesis. Catalyzes the decarboxylation of siroheme into didecarboxysiroheme.
  Evidence for the pathway: experimental (PMID:21969545, PMID:24865947)
Member: Siroheme decarboxylase beta subunit, gene ahbB (DVU_3167), UniProt Q725I2, EC 4.1.1.111
  siroheme + 2 H(+) = 12,18-didecarboxysiroheme + 2 CO2 [RHEA:19093] PMID:21969545, PMID:24865947
  Function: Involved in siroheme-dependent heme b biosynthesis. Catalyzes the decarboxylation of siroheme into didecarboxysiroheme.
  Evidence for the pathway: experimental (PMID:21969545, PMID:24865947)
Member: AdoMet-dependent heme synthase, gene ahbD (DVU_0855), UniProt Q72DS4, EC 1.3.98.6
  Fe-coproporphyrin III + 2 S-adenosyl-L-methionine = heme b + 2 5'-deoxyadenosine + 2 L-methionine + 2 CO2 [RHEA:56520] PMID:21969545
  Cofactors: [4Fe-4S] cluster
  Function: Involved in siroheme-dependent heme b biosynthesis. Catalyzes the conversion of Fe-coproporphyrin III into heme by the oxidative decarboxylation of two propionate side chains.
  Evidence for the pathway: experimental (PMID:21969545)

Pathway: protoheme biosynthesis (porphyrin-containing compound metabolism) in Nitratidesulfovibrio vulgaris (strain ATCC 29579 / DSM 644 / CCUG 34227 / NCIMB 8303 / VKM B-1760 / Hildenborough) (Desulfovibrio vulgaris).
